Tryprostatin B (cpd31155) in ModelSEED biochemistry

formula C21H25N3O2, charge 0, mass 351.1947; SMILES CC(C)=CCc1[nH]c2ccccc2c1C[C@@H]1NC(=O)[C@@H]2CCCN2C1=O; InChIKey GLWYBXPXOSKQAW-OALUTQOASA-N

Synonyms: (3S,8aS)-3-{[2-(3-methylbut-2-en-1-yl)-1H-indol-3-yl]methyl}hexahydropyrrolo[1,2-a]pyrazine-1,4-dione; triprostatin B

KEGG C20512; MetaCyc CPD-15263; ChEBI 72760

Formed in:
- DMAPP + Brevianamide F => PPi + Tryprostatin B (rxn40168, EC 2.5.1.106)
Consumed in:
- NADPH + O2 + H+ + Tryprostatin B => H2O + NADP + 6-Hydroxytryprostatin B (rxn40153, EC 1.14.13.176)
- O2 + Reduced flavin + Tryprostatin B <=> 2 H2O + H+ + Flavin + demethoxyfumitremorgin C (rxn45466)
- O2 + Reduced flavin + Tryprostatin B <=> H2O + H+ + Flavin + 6-Hydroxytryprostatin B (rxn46176, EC 1.14.14.118)
- O2 + Tryprostatin B + reduced [NADPH--hemoprotein reductase] <=> H2O + H+ + 6-Hydroxytryprostatin B + oxidized [NADPH--hemoprotein reductase] (rxn50446)
- NADPH + O2 + H+ + Tryprostatin B => 2 H2O + NADP + demethoxyfumitremorgin C (rxn50447)